MNXR117031: 16S rRNA (cytosine967-C5)-methyltransferase

Reaction: S-adenosyl-L-homocysteine + a 5-methylcytosine967 in 16S rRNA + H(+) = S-adenosyl-L-methionine + a cytosine967 in 16S rRNA
Mass and charge balanced.
Compounds:
- S-adenosyl-L-homocysteine (MNXM1102167; chebi:57856), C14H20N6O5S, charge 0, SMILES NC1=NC=NC2=C1N=CN2[C@@H]1O[C@H](CSCC[C@H]([NH3+])C(=O)[O-])[C@@H](O)[C@H]1O
- a 5-methylcytosine967 in 16S rRNA (MNXM14026; metacycM:16S-rRNA-5-O-methylcytosine967), C10H13N3O11P2*2, charge -2, SMILES [*]OP(=O)([O-])OC[C@H]1O[C@@H](N2C=C(C)C(N)=NC2=O)[C@H](O)[C@@H]1OP(=O)([O-])O[*]
- H(+) (MNXM1; mnx:PROTON), H, charge 1, SMILES [H+]
- S-adenosyl-L-methionine (MNXM1363767; chebi:59789), C15H23N6O5S, charge 1, SMILES C[S+](CC[C@H]([NH3+])C(=O)[O-])C[C@H]1O[C@@H](N2C=NC3=C2N=CN=C3N)[C@H](O)[C@@H]1O
- a cytosine967 in 16S rRNA (MNXM14032; metacycM:16S-rRNA-cytosine967), C9H11N3O11P2*2, charge -2, SMILES [*]OP(=O)([O-])OC[C@H]1O[C@@H](N2C=CC(N)=NC2=O)[C@H](O)[C@@H]1OP(=O)([O-])O[*]
EC numbers: 2.1.1.176 (16S rRNA (cytosine(967)-C(5))-methyltransferase)

The same reaction in each source database:
- MetaCyc RXN-11591: S-adenosyl-L-methionine + a cytosine967 in 16S rRNA => a 5-methylcytosine967 in 16S rRNA + S-adenosyl-L-homocysteine + H+
- ModelSEED rxn21973 (16S rRNA (cytosine967-C5)-methyltransferase; 16S rRNA m5C967 methyltransferase; RXN-11591.c; S-adenosyl-L-methionine:16S rRNA (cytosine967-C5)-methyltransferase; fmu (gene name); rsmB (gene name)): S-Adenosyl-L-methionine + 16S-rRNA-cytosine967 = S-Adenosyl-homocysteine + H+ + 16S-rRNA-5-O-methylcytosine967
